Caption: A schematic summary of inhibitory effects of artesunate on the platelet intracellular signaling pathway.
Paper: Anti-Thrombotic Effects of Artesunate through Regulation of cAMP and PI3K/MAPK Pathway on Human Platelets. Shin-Sook Yoon, et al. Int J Mol Sci. 2022 Feb;23(3):1586. PMC8836205, F9
Pathway figure: Anti-Thrombotic Effects of Artesunate through Regulation of cAMP and PI3K/MAPK Pathway on Human Platelets
